# beta-galactoside alpha-2,6-sialyltransferase (sialyltransferase 0160)
KEGG ortholog K12248
Symbol: bst
EC: 2.4.3.1

Functional classification
* KEGG Orthology (KO) > Brite Hierarchies > Protein families: metabolism > Glycosyltransferases
* Enzymes > 2. Transferases > 2.4  Glycosyltransferases > 2.4.3  Sialyltransferases > 2.4.3.1  beta-galactoside alpha-(2,6)-sialyltransferase
* Glycosyltransferases > Terminal extension > Bacterial sialyltransferase

Cross-references
* CAZy: GT80
